Pathway figure: Centrally controlled, parallel sympathetic nerve and slow neurohumoral pathways that regulate both arterial and cardiac function, and participate in the pathogenesis of hypertension and heart failure (HF)
Paper: The pump, the exchanger, and the holy spirit: origins and 40-year evolution of ideas about the ouabain-Na+ pump endocrine system. Mordecai P. Blaustein. Am J Physiol Cell Physiol. 2018 Jan 1;314(1):C3-C26. PMC5866383, Fig. 4
Possible Homo sapiens genes, matched automatically to the figure's text: SRC, SNAI1, GPR162, A4GALT, ATP2A2, POMC, ALDOA, ALDOC, TLX2, ATR, CA2, ALDOB

Caption: The centrally controlled, parallel sympathetic nerve and slow neurohumoral pathways that regulate both arterial and cardiac function, and participate in the pathogenesis of hypertension and heart failure (HF). Angiotensin II (Ang II) and high dietary salt (↑[Na+]) are convergent signals that act via hypothalamic Ang-type 1 receptors (AT1R) to activate central nervous system (CNS) sympathetic pathways; the role of the kidneys in the retention of salt has been omitted for the sake of simplicity. The increased sympathetic nerve activity (SNA) promotes vasoconstriction and increases cardiac rate and contractile force. Prolonged stimulation of hypothalamic AT1R also activates a novel neurohumoral pathway (box at top right) that includes aldosterone (Aldo), mineralocorticoid receptors (MR), epithelial Na+ channels (ENaC), endogenous ouabain (EO), and α2 Na+ pumps. This hypothalamic pathway feeds back (green line, “+”) to modulate Ang II-activated SNA and also promotes adrenal secretion of EO, triggered by, e.g., ACTH, adrenal SNA, and/or Ang II. The elevated plasma EO acutely inhibits α2 Na+ pumps in both the heart and arteries, and the rise in intracellular Na+ rapidly induces Na/Ca exchanger (NCX)-mediated Ca2+ gain, and cardiotonic and vasotonic effects. Prolonged plasma EO elevation also activates an α2 Na+ pump-associated protein kinase cascade (e.g., EGFR/Src/MEK/ERK-mediated) that increases cardiac and arterial NCX expression, and arterial sarcoplasmic reticulum (SR) Ca2+ pump (SERCA2) expression. In arteries with tone, NCX normally favors Ca2+ entry and helps to sustain cytosolic Ca2+ ([Ca2+]CYT) above contraction threshold. The EO-induced NCX and SERCA2 upregulation enhances Ca2+signaling and helps the very modestly increased SNA to increase vascular tone and resistance and elevate blood pressure. In the heart, NCX promotes Ca2+ extrusion during diastole, but prolonged α2 pump inhibition by EO reduces the Na+ gradient driving force so that [Na+]CYT and diastolic [Ca2+]CYT are both elevated; consequently, cardiac relaxation is slow and/or incomplete. Also, cardiac SERCA2 expression is usually reduced in HF (perhaps due to the high EO), as are SR Ca2+ stores and [Ca2+]CYT transients, and systolic function is impaired. The diastolic dysfunction and attenuated cardiac contraction and stroke volume contribute to HF. These cellular mechanisms are discussed further in a recent review (). [Modified from Blaustein et al. () with permission.]
